Data on one enzyme class from the literature (BRENDA)
Reaction: (R)-pantolactone + NADP+ = 2-dehydropantolactone + NADPH + H+
Natural substrates and products in Saccharomyces cerevisiae: 2-dehydropantoyl lactone + NADPH => (R)-pantoyl lactone + NADP+ [King 1972]; 2-dehydropantoyl lactone + NADPH -> (R)-pantoyl lactone + NADP+ [Wilken 1975, Hata 1989a, Wilken 1978, Wilken 1979, King 1974]
Substrates and products in Saccharomyces cerevisiae: not: ketopantoic acid [King 1972, Wilken 1975, Wilken 1979]; keto-omega-methylpantoyl lactone is the only analog of ketopantoyl lactone tested that is a substrate [Wilken 1975, Wilken 1979]; not: several other 2-keto acids [Wilken 1975, Wilken 1979]; 1-methylisatin + NADPH -> ? [Hata 1989a]; 5-bromoisatin + NADPH -> ? [Hata 1989a]; 5-methylisatin + NADPH -> ? [Hata 1989a]; alloxan + NADPH -> ? [Hata 1989a]; beta-naphthoquinone + NADPH -> ? [Hata 1989a]; bornanedione + NADPH -> ? [Hata 1989a]; camphorquinone + NADPH -> ? [Hata 1989a]; dihydro-4,4-diethyl-2,3-furanedione + NADPH -> ? [Hata 1989a]; dihydro-4-methyl-4-propyl-2,3-furanedione + NADPH -> ? [Hata 1989a]; dihydro-5-(2-butyl)-4-methyl-4-ethyl-2,3-furanedione + NADPH -> ? [Hata 1989a]; dihydro-5-(2-pentyl)-4,4-dimethyl-2,3-furanedione + NADPH -> ? [Hata 1989a]; dihydro-5-(2-pentyl)-4-methyl-4-propyl-2,3-furanedione + NADPH -> ? [Hata 1989a]; dihydro-5-(3-pentyl)-4,4-dimethyl-2,3-furanedione + NADPH -> ? [Hata 1989a]; dihydro-5-isopropyl-4,4-dimethyl-2,3-furanedione + NADPH -> ? [Hata 1989a]; isatin + NADPH -> ? (and its derivatives) [Hata 1989a]; ketopantoyl lactone + NADPH -> D-(-)-pantoyl lactone (and its derivatives) [Hata 1989a]; ketopantoyl lactone + NADPH -> ? [Hata 1989a, Kataoka 1992]; carbonyl reductase specifically catalyzing the reduction of conjugated polyketones [Hata 1989a]; naphthoquinone + NADPH -> ? [Hata 1989a]; ninhydrin + NADPH -> ? [Hata 1989a]; isatin + NADPH -> ? [King 1974]; 2-dehydropantoyl lactone + NADPH -> (R)-pantoyl lactone + NADP+ [Kataoka 1992]
Inhibitors (-) in Saccharomyces cerevisiae: ketopantoyl lactone [Hata 1989a]; Polyketones (cyclohexenediol-1,2,3,4-tetraone; e.g. parabanic acid) [Hata 1989a]; quercetin [Hata 1989a]; 1,2-Cyclopentanedione [Wilken 1979]; 2-Oxo-4-hydroxy-3-methylbutyric acid-gamma-lactone [Wilken 1979]; 2-Oxo-4-hydroxybutyric acid-gamma-lactone [Wilken 1979]; 2-oxoisopentanoic acid [Wilken 1979]; 2-oxopentanoic acid [Wilken 1979]
KM in Saccharomyces cerevisiae: 0.0031 mM for 5-bromoisatin [Hata 1989a]; 0.0057 mM for 1-methylisatin [Hata 1989a]; 0.0066 mM for isatin [Hata 1989a]; 0.0083 mM for 5-methylisatin [Hata 1989a]; 0.0093 mM for dihydro-5-isopropyl-4,4-dimethyl-2,3-furanedione [Hata 1989a]; 0.0098 mM for dihydro-5-(3-pentyl)-4,4-dimethyl-2,3-furanedione [Hata 1989a]; 0.013 mM for dihydro-5-(2-pentyl)-4,4-dimethyl-2,3-furanedione [Hata 1989a]; 0.043 mM for dihydro-5-(2-butyl)-4-methyl-4-ethyl-2,3-furanedione [Hata 1989a]; 0.064 mM for dl-camphorquinone [Hata 1989a]; 0.09 mM for dihydro-5-(2-pentyl)-4-methyl-4-propyl-2,3-furanedione [Hata 1989a]; 0.093 mM for beta-naphthoquinone [Hata 1989a]; 0.17 mM for ketopantoyl lactone [Hata 1989a]; 0.42 mM for dihydro-4,4-diethyl-2,3-furanedione [Hata 1989a]; 0.52 mM for ninhydrin [Hata 1989a]; 0.83 mM for alloxan [Hata 1989a]; 0.983 mM for dihydro-4-methyl-4-propyl-2,3-furanedione [Hata 1989a]; 0.014 mM for isatin (ketopantoyl lactone, enzyme form A) [King 1974]; 0.031 mM for ketopantoyl lactone (enzyme form B) [King 1974]; 0.039 mM for NADPH (enzyme form B) [King 1974]; 0.062 mM for NADPH (enzyme form A) [King 1974]
Specific activity in Saccharomyces cerevisiae: 69.2 µmol/min/mg [Wilken 1979]
Molecular weight in Saccharomyces cerevisiae: 27000 Da [Wilken 1979]; 27000 Da (enzyme form A and B, gel filtration) [King 1974]
pH optimum in Saccharomyces cerevisiae: 7 [King 1972]; 5.1-5.6 (isoform A) [Wilken 1979]; 5.6 (isoform B) [Wilken 1979]; 5.1-5.6 [King 1974]
pH range in Saccharomyces cerevisiae: 5.2-8 (at pH 5.2 and 8.0 about 50% of activity maximum) [King 1972]
Temperature optimum in Saccharomyces cerevisiae: 25 °C (assay at) [Wilken 1979]
Stability in Saccharomyces cerevisiae: glycerol stabilizes [Wilken 1979]
Storage in Saccharomyces cerevisiae: -20°C, 1 year, 15% loss of activity [Wilken 1979]
Natural substrates and products in Candida dubliniensis: 2-dehydropantolactone + NADPH + H+ -> (R)-pantolactone + NADP+ (98% conversion and 99% enantiomeric excess within 2 h) [Cheng 2019]
Cofactors in Candida dubliniensis: NADP+ [Cheng 2019]
Inhibitors (-) in Candida dubliniensis: Ag+ (complete inhibition at 1 mM) [Cheng 2019]; Ca2+ (94.6% residual activity at 1 mM) [Cheng 2019]; Co2+ (75.3% residual activity at 1 mM) [Cheng 2019]; Cu2+ (29.7% residual activity at 1 mM) [Cheng 2019]; EDTA (85.7% residual activity at 1 mM) [Cheng 2019]; Fe2+ (66.8% residual activity at 1 mM) [Cheng 2019]; Mg2+ (77.6% residual activity at 1 mM) [Cheng 2019]; Mn2+ (56.8% residual activity at 1 mM) [Cheng 2019]; Ni2+ (88.5% residual activity at 1 mM) [Cheng 2019]; Pb2+ (complete inhibition at 1 mM) [Cheng 2019]; Zn2+ (10.8% residual activity at 1 mM) [Cheng 2019]
KM in Candida dubliniensis: 0.484 mM for 2-dehydropantolactone (wild type enzyme, at pH 7.0 and 30°C) [Cheng 2019]; 3.5 mM for 2-dehydropantolactone (mutant enzyme T30A, at pH 7.0 and 30°C) [Cheng 2019]; 20.4 mM for 2-dehydropantolactone (mutant enzyme H128A, at pH 7.0 and 30°C) [Cheng 2019]
kcat in Candida dubliniensis: 6.01 s-1 for 2-dehydropantolactone (mutant enzyme H128A, at pH 7.0 and 30°C) [Cheng 2019]; 15.5 s-1 for 2-dehydropantolactone (mutant enzyme T30A, at pH 7.0 and 30°C) [Cheng 2019]; 59 s-1 for 2-dehydropantolactone (wild type enzyme, at pH 7.0 and 30°C) [Cheng 2019]
kcat/KM in Candida dubliniensis: 0.295 mM-1 s-1 for 2-dehydropantolactone (mutant enzyme H128A, at pH 7.0 and 30°C) [Cheng 2019]; 4.43 mM-1 s-1 for 2-dehydropantolactone (mutant enzyme T30A, at pH 7.0 and 30°C) [Cheng 2019]; 122 mM-1 s-1 for 2-dehydropantolactone (wild type enzyme, at pH 7.0 and 30°C) [Cheng 2019]
Specific activity in Candida dubliniensis: 10.3 µmol/min/mg (mutant enzyme H128A, at pH 7.0 and 30°C) [Cheng 2019]; 26.5 µmol/min/mg (mutant enzyme T30A, at pH 7.0 and 30°C) [Cheng 2019]; 49.1 µmol/min/mg (wild type enzyme, at pH 7.0 and 30°C) [Cheng 2019]
Variants in Candida dubliniensis: H128A (the mutant shows strongly reduced activity compared to the wild type enzyme) [Cheng 2019]; T30A (the mutant shows reduced activity compared to the wild type enzyme) [Cheng 2019]; Y66A (inactive) [Cheng 2019]
Subunits in Candida dubliniensis: x * 37000, SDS-PAGE [Cheng 2019]
pH optimum in Candida dubliniensis: 6.5 [Cheng 2019]
Temperature optimum in Candida dubliniensis: 40 °C [Cheng 2019]
Temperature range in Candida dubliniensis: 35-55 °C (between 35 and 55°C, the enzyme activity remains above 70% of the maximal activity) [Cheng 2019]
pH stability in Candida dubliniensis: 6.5-7 (the half-lives of the enzyme are 12.8 and 8.9 h at pH 6.5 and pH 7.0, respectively) [Cheng 2019]
Thermal stability in Candida dubliniensis: 30-50 °C (the residual activity of recombinant enzyme maintains above 90% of the initial activity after 7 h at 30°C. When the enzyme is incubated at 50°C, above 30% of the initial activity still retains after 2 h. The recombinant enzyme exhibits adequate thermal stability, and its half-lives are 45.6, 8.6 and 1.7 h at 30, 40 and 50°C, respectively) [Cheng 2019]
Cloning in Candida dubliniensis: expressed in Escherichia coli BL21(DE3) cells [Cheng 2019]
Purification in Candida dubliniensis: Ni-NTA column chromatography [Cheng 2019]
Natural substrates and products in Candida parapsilosis: 2-dehydropantoyl lactone + NADPH => (R)-pantoyl lactone + NADP+ [Hata 1989b]
Substrates and products in Candida parapsilosis: 1-methylisatin + NADPH -> ? [Hata 1989b]; 5-methylisatin + NADPH -> ? [Hata 1989b]; camphorquinone + NADPH -> ? [Hata 1989b]; isatin + NADPH -> ? (and its derivatives) [Hata 1989b]; carbonyl reductase specifically catalyzing the reduction of conjugated polyketones [Hata 1989b]; naphthoquinone + NADPH -> ? [Hata 1989b]; 2-dehydropantoyl lactone + NADPH -> (R)-pantoyl lactone + NADP+ [Kataoka 1992]
Inhibitors (-) in Candida parapsilosis: 3,4-Dihydroxy-3-cyclobutene-1,2-dione (uncompetitive to isatin) [Hata 1989b]; Al3+ [Hata 1989b]; Cd2+ [Hata 1989b]; Cu2+ [Hata 1989b]; Hg2+ [Hata 1989b]; iodoacetate [Hata 1989b]; ketopantoyl lactone (competitive to isatin) [Hata 1989b]; p-chloromercuribenzoate [Hata 1989b]; Polyketones (cyclohexenediol-1,2,3,4-tetraone; e.g. parabanic acid) [Hata 1989b]; quercetin [Hata 1989b]; Zn2+ [Hata 1989b]
KM in Candida parapsilosis: 0.014 mM for isatin [Hata 1989b]; 0.016 mM for 5-methylisatin [Hata 1989b]; 0.085 mM for 1-methylisatin [Hata 1989b]; 0.333 mM for ketopantoyl lactone [Hata 1989b]
Specific activity in Candida parapsilosis: 173 µmol/min/mg (ketopantoyl lactone) [Hata 1989b]; 251 µmol/min/mg (isatin) [Hata 1989b]
Subunits in Candida parapsilosis: monomer (1 * 41600, SDS-PAGE) [Hata 1989b]
Molecular weight in Candida parapsilosis: 39000 Da (gel filtration) [Hata 1989b]; 41600 Da (1 * 41600, SDS-PAGE) [Hata 1989b]
Temperature optimum in Candida parapsilosis: 30 °C (assay at) [Hata 1989b, Kataoka 1992]
pH stability in Candida parapsilosis: 4 (30°C, 30 min, 33% loss of activity) [Hata 1989b]; 6-10 [Hata 1989b]
Thermal stability in Candida parapsilosis: 40 °C (pH 7.0, 10 min, 58% loss of activity) [Hata 1989b]; 60 °C (pH 7.0, 10 min, 77% loss of activity) [Hata 1989b]
Purification in Candida parapsilosis: IFO 0708 [Hata 1989b]
Natural substrates and products in Candida orthopsilosis: 2-dehydropantolactone + NADPH + H+ -> (R)-pantolactone + NADP+ [Wang 2019]
Substrates and products in Candida orthopsilosis: 2-dehydropantolactone + NADPH + H+ -> (R)-pantolactone + NADP+ (100% activity, 99% conversion and more than 99% enantiomeric excess within 5 h) [Wang 2019]; ethyl 2-oxopropanoate + NADPH + H+ -> ethyl (2R)-2-hydroxypropanoate + NADP+ (0.496% activity compared to 2-dehydropantolactone) [Wang 2019]; ethyl oxo(phenyl)acetate + NADPH + H+ -> ethyl (2R)-hydroxy(phenyl)acetate + NADP+ (3.45% activity compared to 2-dehydropantolactone) [Wang 2019]; methyl 2-oxopropanoate + NADPH + H+ -> methyl (2R)-2-hydroxypropanoate + NADP+ (0.501% activity compared to 2-dehydropantolactone) [Wang 2019]; methyl oxo(phenyl)acetate + NADPH + H+ -> methyl (2R)-hydroxy(phenyl)acetate + NADP+ (3.94% activity compared to 2-dehydropantolactone) [Wang 2019]; the enzyme does not reduce 4-nitrobenzaldehyde [Wang 2019]; pyridine 3-aldehyde + NADPH + H+ -> (pyridin-3-yl)methanol + NADP+ (0.538% activity compared to 2-dehydropantolactone) [Wang 2019]
Cofactors in Candida orthopsilosis: NADPH [Wang 2019]
Metals and ions in Candida orthopsilosis: 1 mM Ni2+ and Ca2+ have almost no influence over the enzyme activity [Wang 2019]
Inhibitors (-) in Candida orthopsilosis: Ag+ (complete inhibition at 1 mM) [Wang 2019]; Co2+ (81.9% residual activity at 1 mM) [Wang 2019]; Cu2+ (67.8% residual activity at 1 mM) [Wang 2019]; EDTA [Wang 2019]; Fe2+ (81% residual activity at 1 mM) [Wang 2019]; Mg2+ (80.2% residual activity at 1 mM) [Wang 2019]; Mn2+ (67.6% residual activity at 1 mM) [Wang 2019]; Pb2+ (complete inhibition at 1 mM) [Wang 2019]; Zn2+ (71.7% residual activity at 1 mM) [Wang 2019]
KM in Candida orthopsilosis: 1.3 mM for 2-dehydropantolactone (at pH 7.0 and 30°C) [Wang 2019]
Subunits in Candida orthopsilosis: x * 37000, His6-tagged enzyme, SDS-PAGE [Wang 2019]
pH optimum in Candida orthopsilosis: 6-7 [Wang 2019]
pH range in Candida orthopsilosis: 6-8 (more than 40% activity between pH 6.0 and 8.0) [Wang 2019]
Temperature optimum in Candida orthopsilosis: 40 °C [Wang 2019]
Temperature range in Candida orthopsilosis: 30-55 °C (the activity remains above 50% of the maximum activity between 30 and 55°C) [Wang 2019]
Thermal stability in Candida orthopsilosis: 40-50 °C (the recombinant enzyme exhibits high thermal stability with half-lives of 6.3 h, 3.7 h and 52 min at 40, 45 and 50°C, respectively) [Wang 2019]
Cloning in Candida orthopsilosis: expressed in Escherichia coli BL21(DE3) cells [Wang 2019]
Purification in Candida orthopsilosis: Ni-NTA column chromatography [Wang 2019]
Substrates and products in Spinacia oleracea: 2-dehydropantoyl lactone + NADPH => (R)-pantoyl lactone + NADP+ [Julliard 1994]; 8-bromobornanedione + NADPH -> ? [Julliard 1994]; bornanedione + NADPH -> ? [Julliard 1994]; isatin + NADPH -> ? [Julliard 1994]; not: linear form of oxopantoate [Julliard 1994]; oxopantoyl lactone + NADPH -> ? [Julliard 1994]
Cofactors in Spinacia oleracea: NADPH (strictly dependent on) [Julliard 1994]
Inhibitors (-) in Spinacia oleracea: 2-keto-4-hydroxybutyrolactone [Julliard 1994]; oxopyrrolidines [Julliard 1994]; Reactive Red 3A [Julliard 1994]
Ki in Spinacia oleracea: 0.0025 mM for Reactive Red 3A [Julliard 1994]
KM in Spinacia oleracea: 0.01 mM for isatin [Julliard 1994]; 0.012 mM for bornanedione [Julliard 1994]; 0.015 mM for 8-bromobornanedione [Julliard 1994]; 0.026 mM for oxopantoyl lactone [Julliard 1994]
Subunits in Spinacia oleracea: monomer (1* 36000, SDS-PAGE) [Julliard 1994]
Molecular weight in Spinacia oleracea: 33000-36000 Da (gel filtration, SDS-PAGE) [Julliard 1994]
pH optimum in Spinacia oleracea: 6.8 [Julliard 1994]
Thermal stability in Spinacia oleracea: 56 °C (0.35 M anhydrous sodium sulfate, complete inactivation) [Julliard 1994]
Storage in Spinacia oleracea: 4°C, 1 year, 50% glycerol, 10% loss of activity [Julliard 1994]
Natural substrates and products in Candida orthopsilosis 90-125: 2-dehydropantolactone + NADPH + H+ -> (R)-pantolactone + NADP+ [Wang 2019]
Substrates and products in Candida orthopsilosis 90-125: 2-dehydropantolactone + NADPH + H+ -> (R)-pantolactone + NADP+ (100% activity, 99% conversion and more than 99% enantiomeric excess within 5 h) [Wang 2019]; ethyl 2-oxopropanoate + NADPH + H+ -> ethyl (2R)-2-hydroxypropanoate + NADP+ (0.496% activity compared to 2-dehydropantolactone) [Wang 2019]; ethyl oxo(phenyl)acetate + NADPH + H+ -> ethyl (2R)-hydroxy(phenyl)acetate + NADP+ (3.45% activity compared to 2-dehydropantolactone) [Wang 2019]; the enzyme does not reduce 4-nitrobenzaldehyde [Wang 2019]

Natural substrates and products in Candida parapsilosis IFO 0708: 2-dehydropantoyl lactone + NADPH => (R)-pantoyl lactone + NADP+ [Hata 1989b]
Substrates and products in Candida parapsilosis IFO 0708: camphorquinone + NADPH -> ? [Hata 1989b]; isatin + NADPH -> ? (and its derivatives) [Hata 1989b]; carbonyl reductase specifically catalyzing the reduction of conjugated polyketones [Hata 1989b]; naphthoquinone + NADPH -> ? [Hata 1989b]
Substrates and products in Mucor ambiguus: 2-dehydropantoyl lactone + NADPH -> (R)-pantoyl lactone + NADP+ [Kataoka 1992]; ketopantoyl lactone + NADPH -> ? [Kataoka 1992]
Temperature optimum in Mucor ambiguus: 30 °C (assay at) [Kataoka 1992]
Substrates and products in Mucor ambiguus AKU 3006: 2-dehydropantoyl lactone + NADPH -> (R)-pantoyl lactone + NADP+ [Kataoka 1992]; ketopantoyl lactone + NADPH -> ? [Kataoka 1992]

Natural substrates and products in Saccharomyces cerevisiae NRRL Y-2034: 2-dehydropantoyl lactone + NADPH => (R)-pantoyl lactone + NADP+ [King 1972]
Substrates and products in Saccharomyces cerevisiae NRRL Y-2034: not: ketopantoic acid [King 1972]
Natural substrates and products in Candida dubliniensis CD36: 2-dehydropantolactone + NADPH + H+ -> (R)-pantolactone + NADP+ (98% conversion and 99% enantiomeric excess within 2 h) [Cheng 2019]

Natural substrates and products in Candida dubliniensis ATCC MYA-646 / Candida dubliniensis NCPF 3949 / Candida dubliniensis NRRL Y-17841 / Candida dubliniensis CBS 7987: 2-dehydropantolactone + NADPH + H+ -> (R)-pantolactone + NADP+ (98% conversion and 99% enantiomeric excess within 2 h) [Cheng 2019]

Enzyme: EC 1.1.1.168: 2-dehydropantolactone reductase (Re-specific).
Class: Oxidoreductases > Acting on the CH-OH group of donors > With NAD+ or NADP+ as acceptor
Synonyms: (R)-pantoyl-lactone:NADP+ oxidoreductase (A-specific), 2-dehydropantoyl-lactone reductase, 2-dehydropantoyl-lactone reductase (A-specific), 2-ketopantoyl lactone reductase, AKR, CPR, ketopantoyl lactone reductase, NADPH-dependent aldo-keto reductase, NADPH-dependent conjugated polyketone reductase, reductase, 2-oxopantoyl lactone
MetaCyc pathways: phosphopantothenate biosynthesis II
Protein in Saccharomyces cerevisiae: studied in [King 1972, Wilken 1975, Hata 1989a, Wilken 1978, Wilken 1979, Kataoka 1992]; 2 enzyme forms: A and B with similar properties [King 1974]
Protein in Candida dubliniensis: CPR-C2 (B9WJQ5) [Cheng 2019]
Names used in Candida dubliniensis: CPR [Cheng 2019]; NADPH-dependent conjugated polyketone reductase [Cheng 2019]
Protein in Candida parapsilosis: IFO 0708 [Hata 1989b, Kataoka 1992]
Protein in Candida orthopsilosis: CORT_0G03830 (H8XA83) [Wang 2019]
Names used in Candida orthopsilosis: AKR [Wang 2019]; NADPH-dependent aldo-keto reductase [Wang 2019]
Protein in Spinacia oleracea: spinach [Julliard 1994]
Protein in Candida orthopsilosis 90-125: CORT_0G03830 (H8XA83) [Wang 2019]
Protein in Mucor ambiguus: AKU 3006 [Kataoka 1992]
Protein in Mucor ambiguus AKU 3006: AKU 3006 [Kataoka 1992]
Protein in Candida dubliniensis CD36: CPR-C2 (B9WJQ5) [Cheng 2019]

References:
[King 1972] King, H.L.; Wilken, D.R. Separation and preliminary studies on 2-ketopantoyl lactone and 2-ketopantoic acid reductases of yeast (1972), J. Biol. Chem., 247, 4096-4098.
[Wilken 1975] Wilken, D.R.; King, H.L.; Dyar, R.E. Ketopantoic acid and ketopantoyl lactone reductases. Stereospecificity of transfer of hydrogen from reduced nicotinamide adenine dinucleotide phosphate (1975), J. Biol. Chem., 250, 2311-2314.
[Hata 1989a] Hata, H.; Shimizu, S.; Hattori, S.; Yamada, H. Ketopantoyl-lactone reductase is a conjugated polyketone reductase (1989), FEMS Microbiol. Lett., 58, 87-90.
[Hata 1989b] Hata, H.; Shimizu, S.; Hattori, S.; Yamada, H. Ketopantoyl-lactone reductase from Candida parapsilosis: purification and characterization as a conjugated polyketone reductase (1989), Biochim. Biophys. Acta, 990, 175-181.
[Wilken 1978] Wilken, D.R.; Dyar, R.E. Stereospecificity of pantoyl lactone formed by yeast cells and purified yeast ketopantoyl lactone reductases (1978), Arch. Biochem. Biophys., 189, 251-255.
[Wilken 1979] Wilken, D.R.; King, H.L.; Dyar, R.E. Ketopantoyl lactone reductases (1979), Methods Enzymol., 62, 209-215.
[King 1974] King, H.L.; Dyar, R.E.; Wilken, D.R. Ketopantoyl lactone and ketopantoic acid reductases. Characterization of the reactions and purification of two forms of ketopantoyl lactone reductase (1974), J. Biol. Chem., 249, 4689-4695.
[Kataoka 1992] Kataoka, M.; Nomura, Y.; Shimizu, S.; Yamada, H. Enzymes involved in the NADPH regeneration system coupled with asymmetric reduction of carbonyl compounds in microorganisms (1992), Biosci. Biotechnol. Biochem., 56, 820-821.
[Julliard 1994] Julliard, J.H. Purification and characterization of oxopantoyl lactone reductase from higher plants: role in pantothenate synthesis (1994), Bot. Acta, 107, 191-200.
[Cheng 2019] Cheng, P.; Wang, J.; Wu, Y.; Jiang, X.; Pei, X.; Su, W. Recombinant expression and molecular insights into the catalytic mechanism of an NADPH-dependent conjugated polyketone reductase for the asymmetric synthesis of (R)-pantolactone (2019), Enzyme Microb. Technol., 126, 77-85 .
[Wang 2019] Wang, J.; Cheng, P.; Wu, Y.; Wang, A.; Liu, F.; Pei, X. Discovery of a new NADPH-dependent aldo-keto reductase from Candida orthopsilosis catalyzing the stereospecific synthesis of (R)-pantolactone by genome mining (2019), J. Biotechnol., 291, 26-34 .